MNXR106132: Resistance-Nodulation-Cell Division (RND)

Reaction: hydrogencarbonate (MNXM1094693) [side 1] + S-glutathionyl-ethacrynic-acid (MNXM162248) [side 1] + leukotriene D4 (MNXM162546) [side 2] = hydrogencarbonate (MNXM1094693) [side 2] + S-glutathionyl-ethacrynic-acid (MNXM162248) [side 2] + leukotriene D4 (MNXM162546) [side 1]
Mass and charge balanced. Transport between compartments.
EC numbers: 2.A.60.1.5

The same reaction in each source database:
- BiGG r2235 (Resistance-Nodulation-Cell Division (RND)): Bicarbonate [extracellular] + Leukotriene D4 ER [cytosol] + S-glutathionyl-ethacrynic-acid [extracellular] = Bicarbonate [cytosol] + Leukotriene D4 ER [extracellular] + S-glutathionyl-ethacrynic-acid [cytosol]
